MNXR172484: 3-methyl-2-oxobutanoate hydroxymethyltransferase

Reaction: 5,10-Methylenetetrahydrofolyl-[Glu](3) + 3-methyl-2-oxobutanoate + H2O = Tetrahydrofolyl-[Glu](3) + 2-dehydropantoate
Not balanced or not checked.
Compounds:
- 5,10-Methylenetetrahydrofolyl-[Glu](3) (MNXM1099940; sabiorkM:30507)
- 3-methyl-2-oxobutanoate (MNXM732866; chebi:11851), C5H7O3, charge -1, SMILES CC(C)C(=O)C(=O)[O-]
- H2O (WATER; mnx:WATER), H2O, charge 0, SMILES [H]O[H]
- Tetrahydrofolyl-[Glu](3) (MNXM169220; sabiorkM:26209)
- 2-dehydropantoate (MNXM959; chebi:11561), C6H9O4, charge -1, SMILES CC(C)(CO)C(=O)C(=O)[O-]
EC numbers: 2.1.2.11 (3-methyl-2-oxobutanoate hydroxymethyltransferase)

The same reaction in each source database:
- SABIO-RK 14648: 2-Dehydropantoate + Tetrahydrofolyl-[Glu](3) = H2O + alpha-Ketovaline + 5,10-Methylenetetrahydrofolyl-[Glu](3)
